Possible Homo sapiens genes, matched automatically to the figure's text: PTPRCAP, BTK, CCR2, CCR7, LCK, TYROBP, IL7R, MS4A1, CAPG, ARHGDIB, CTSS, IRF4, POU2AF1
Possible Mus musculus genes, matched automatically to the figure's text: Ptprcap, Btk, pid, Ccr2, Ccr7, Lck, Tyrobp, Il7r, Ms4a1, Capg, Od, Arhgdib, Ctss, Irf4, Pou2af1

Caption: An example from dGCspALL2. Edges link coexpressed genes. Nodes are colored based on GO biological function. IL7R belongs to the Jak-STAT signaling pathway and the hematopoietic cell lineage. LCK belongs to the canonical NF-kappaB pathway and the natural killer cell mediated cytotoxicity.
Paper: Comparative network analysis via differential graphlet communities. Serene W H Wong, et al. Proteomics. 2015 Jan;15(2-3):608-617. PMC4309523, F5
Pathway figure: An example from dGCspALL2
